Pathway figure: Profiling Cannabinoid Contents and Expression Levels of Corresponding Biosynthetic Genes in Commercial Cannabis (Cannabis sativa L.) Cultivars
Paper: Profiling Cannabinoid Contents and Expression Levels of Corresponding Biosynthetic Genes in Commercial Cannabis (Cannabis sativa L.) Cultivars. Ae Lim Kim, et al. Plants (Basel). 2022 Nov;11(22):3088. PMC9697443, F1

Caption: Biosynthesis pathway of cannabinoids. Hexanoyl-CoA and butyl-CoA are used as substrates to generate olivetolic and divarinic acid. Through the action of cannabigerolic acid synthase (CBGAS), olivetolic and divarinic acids are converted into cannabigerolic acid (CBGA) and cannabigerovarinic acid (CBGVA), the central precursor for cannabichromenic acid (CBCA), cannabidiolic acid (CBDA), cannabidivarinic acid (CBDVA), Δ9-tetrahydrocannabinolic acid (Δ9-THCA), and Δ9-tetrahydrocannabivarinic acid (Δ9-THCVA). After exposure to heat (ΔT), CBGA, CBCA, CBDA, CBDVA, Δ9-THCA, and Δ9-THCVA decarboxylate (-CO2) are converted into cannabigerol (CBG), cannabichromene (CBC), cannabidiol (CBD), cannabidivarin (CBDV), Δ9-tetrahydrocannabinol (Δ9-THC), and Δ9-tertrahydrocannabivarin (Δ9-THCV), respectively. Cannabinoids Δ8-tetrahydrocannabinol (Δ8-THC) and cannabinol (CBN) are formed by isomerization and oxidation, respectively, of Δ9-THC.
